Pathway: biotin biosynthesis
Organism: Staphylococcus aureus (strain NCTC 8325 / PS 47)

Class: Cofactor biosynthesis

Sub-pathway: 7,8-diaminononanoate from 8-amino-7-oxononanoate (SAM route)
Step 1 of 1: Adenosylmethionine-8-amino-7-oxononanoate aminotransferase, gene bioA (SAOUHSC_02715), UniProt Q2FVJ6, EC 2.6.1.62
  (8S)-8-amino-7-oxononanoate + S-adenosyl-L-methionine = S-adenosyl-4-methylsulfanyl-2-oxobutanoate + (7R,8S)-7,8-diammoniononanoate [RHEA:16861]
  Cofactors: pyridoxal 5'-phosphate
  Location: Cytoplasm
  Function: Catalyzes the transfer of the alpha-amino group from S-adenosyl-L-methionine (SAM) to 7-keto-8-aminopelargonic acid (KAPA) to form 7,8-diaminopelargonic acid (DAPA). It is the only aminotransferase known to utilize SAM as an amino donor.
  Evidence for the pathway: by sequence model

Sub-pathway: biotin from 7,8-diaminononanoate
Step 2 of 2: Biotin synthase, gene bioB (SAOUHSC_02714), UniProt Q2FVJ7, EC 2.8.1.6
  (4R,5S)-dethiobiotin + (sulfur carrier)-SH + 2 reduced [2Fe-2S]-[ferredoxin] + 2 S-adenosyl-L-methionine = (sulfur carrier)-H + biotin + 2 5'-deoxyadenosine + 2 L-methionine + 2 oxidized [2Fe-2S]-[ferredoxin] [RHEA:22060]
  Cofactors: [4Fe-4S] cluster, [2Fe-2S] cluster
  Evidence for the pathway: by sequence model
